RHEA:52768: glucosinolate gamma-glutamyl hydrolase

Enzyme classification: EC 3.4.19.16, glucosinolate gamma-glutamyl hydrolase
Equation: 2-(glutathion-S-yl)-2-(1H-indol-3-yl)acetonitrile + H2O = 2-(glycyl-L-cystein-S-yl)-2-(1H-indol-3-yl)acetonitrile + L-glutamate
Left side:
- 2-(glutathion-S-yl)-2-(1H-indol-3-yl)acetonitrile [γGluCys(IAN)Gly(1−)]: CHEBI:64981; formula C20H22N5O6S, charge -1; SMILES N#CC(SC[C@H](NC(=O)CC[C@H]([NH3+])C(=O)[O-])C(=O)NCC(=O)[O-])c1c[nH]c2ccccc12
- H2O [water]: CHEBI:15377; formula H2O, charge 0; SMILES O
Right side:
- 2-(glycyl-L-cystein-S-yl)-2-(1H-indol-3-yl)acetonitrile [Cys(IAN)-Gly zwitterion]: CHEBI:136832; formula C15H16N4O3S, charge 0; SMILES N#CC(SC[C@H]([NH3+])C(=O)NCC(=O)[O-])c1c[nH]c2ccccc12
- L-glutamate [L-glutamate(1−)]: CHEBI:29985; formula C5H8NO4, charge -1; SMILES [NH3+][C@@H](CCC(=O)[O-])C(=O)[O-]
Reaction SMILES (left to right): N#CC(SC[C@H](NC(=O)CC[C@H]([NH3+])C(=O)[O-])C(=O)NCC(=O)[O-])/C1=C/NC2=CC=CC=C21.[H]O[H]>>N#CC(SC[C@H]([NH3+])C(=O)NCC(=O)[O-])C1=CNC2=C1C=CC=C2.[NH3+][C@@H](CCC(=O)[O-])C(=O)[O-]
Status: approved, chemically balanced.
Cross-references: MetaCyc RXN-11664; KEGG R11794

Enzymes curated in Swiss-Prot (3 proteins, 1 organisms):
- Arabidopsis thaliana (Mouse-ear cress): GGP3, Gamma-glutamyl peptidase 3 (Q9M0A5; experimental; PMID:21712415); GGP2, Gamma-glutamyl peptidase 2 (Q9M0A6; by similarity); GGP1, Gamma-glutamyl peptidase 1 (Q9M0A7; experimental; PMID:21712415)

Literature: PMID:21712415
